Organism: Homo sapiens

Regulation collected from pathway and interaction resources:
MYC (Myc proto-oncogene protein) activates [this gene product] [SPIKE; PMID 17093053]

Intercellular roles and location: intracellular, receptor

Target: GGCT
Identifier: O75223
Protein name: Gamma-glutamylcyclotransferase